MNXR203754: reaction in the MetaNetX namespace

Reaction: 7-(2'-oxo-heptyl)-1,N(2)-ethenoguanine + O2 + H2O = 7-(2'-oxo-heptyl)-2-oxo-ethenoguanine + H2O2
Mass and charge balanced.

The same reaction in each source database:
- Rhea 83639: 7-(2'-oxo-heptyl)-1,N(2)-ethenoguanine + O2 + H2O = 7-(2'-oxo-heptyl)-2-oxo-ethenoguanine + H2O2
